A drug

[Properties]
- Formula: C7H5O3. C4H12N
- Exact mass: 211.1208
- Mol weight: 211.26

[Efficacy]
- Analgesic

[Class]
- Anti-inflammatory
- DG01504  Nonsteroidal anti-inflammatory drug (NSAID)
- DG01909  Anti-inflammatory drug, salicylic acid derivatives

The drug described above: Diethylamine salicylate
KEGG drug D07824
Also called: Algesal (TN)

[Classification]
- Drug groups > Anti-inflammatory > DG01504  Nonsteroidal anti-inflammatory drug (NSAID) > DG01909  Anti-inflammatory drug, salicylic acid derivatives

[Comment]
- Salicylic acid derivative

[Cross-references]
- CAS: 4419-92-5
- PubChem: 96024521
- LigandBox: D07824
- NIKKAJI: J220.263H
